EC 1.14.11.12: gibberellin-44 dioxygenase

Other names: Gibberellin A44 oxidase
Class: Oxidoreductases (EC 1.-.-.-) > Acting on paired donors, with incorporation or reduction of molecular oxygen. The oxygen incorporated need not be derived from O2 (EC 1.14.-.-) > With 2-oxoglutarate as one donor, and incorporation of one atom each of oxygen into both donors (EC 1.14.11.-)
Reaction catalysed:
- gibberellin A44 + 2-oxoglutarate + O2 = gibberellin A19 + succinate + CO2 + H2O
Rhea reactions: gibberellin A44 + 2-oxoglutarate + O2 = gibberellin A19 + succinate + CO2 + H2O (RHEA:16033)
